Organism: Rickettsia conorii (strain ATCC VR-613 / Malish 7)

Sub-pathway: CMP-3-deoxy-D-manno-octulosonate from 3-deoxy-D-manno-octulosonate and CTP
Step 1 of 1: 3-deoxy-manno-octulosonate cytidylyltransferase, gene kdsB (RC0524), UniProt Q92I96, EC 2.7.7.38
  3-deoxy-alpha-D-manno-oct-2-ulosonate + CTP = CMP-3-deoxy-beta-D-manno-octulosonate + diphosphate [RHEA:23448]
  Location: Cytoplasm
  Function: Activates KDO (a required 8-carbon sugar) for incorporation into bacterial lipopolysaccharide in Gram-negative bacteria.
  Evidence for the pathway: by sequence model

Pathway: CMP-3-deoxy-D-manno-octulosonate biosynthesis (nucleotide-sugar biosynthesis) in Rickettsia conorii (strain ATCC VR-613 / Malish 7).
